Curated chemical-gene interactions, Comparative Toxicogenomics Database
Organism: Homo sapiens

The compound results in increased secretion of protein:
- INS (PMID 17192482)

Interactions in context:
- the compound inhibits the reaction [Glucose results in increased secretion of INS protein] (PMID 17192482)

Compound: palmitoyl trifluoromethyl ketone (MeSH C109341)
